Enzyme Inhibitors
Sus scrofa, Comparative Toxicogenomics Database, MeSH D004791

Enzyme Inhibitors results in decreased activity of protein:
- MAOA, MAOB (PMID 33359020)

Effects on cell and tissue processes:
- Enzyme Inhibitors results in decreased mitochondrial electron transport, succinate to ubiquinone, in Brain, Mitochondria (PMID 33359020)
- [Enzyme Inhibitors results in decreased mitochondrial electron transport, succinate to ubiquinone] which results in decreased metabolism of Oxygen, in Brain, Mitochondria (PMID 33359020)
- Enzyme Inhibitors results in increased negative regulation of mitochondrial electron transport, NADH to ubiquinone, in Brain, Mitochondria (PMID 33359020)
- [Enzyme Inhibitors results in increased negative regulation of mitochondrial electron transport, NADH to ubiquinone] which results in decreased metabolism of Oxygen, in Brain, Mitochondria (PMID 33359020)
